MNXR189981: D-galactosyl-N-acetyl-D-galactosaminyl-(N-acetylneuraminyl)-D- galactosyl-D-glucosylceramide galactohydrolase

Reaction: N-Acetyl-D-galactosaminyl-(N-acetylneuraminyl)-D-galactosyl-D-glucosylceramide (MNXM1103863) + D-galactose (MNXM1108176) = D-Galactosyl-N-acetyl-D-galactosaminyl-(N-acetylneuraminyl)-D-galactosyl-D-glucosylceramide (MNXM1105923) + H2O (WATER)
Not balanced or not checked.
Compounds:
- N-Acetyl-D-galactosaminyl-(N-acetylneuraminyl)-D-galactosyl-D-glucosylceramide (MNXM1103863; keggC:C04884), C50H86N3O26*, charge 0, SMILES [*]C(=O)N[C@@H](CO[C@@H]1O[C@H](CO)[C@@H](O[C@@H]2O[C@H](CO)[C@H](O[C@@H]3O[C@H](CO)[C@H](O)[C@H](O)[C@H]3NC(C)=O)[C@H](O[C@]3(C(=O)O)C[C@H](O)[C@@H](NC(C)=O)[C@H]([C@H](O)[C@H](O)CO)O3)[C@H]2O)[C@H](O)[C@H]1O)[C@H](O)/C=C/CCCCCCCCCCCCC
- D-galactose (MNXM1108176; chebi:4139), C6H12O6, charge 0, SMILES OC[C@H]1OC(O)[C@H](O)[C@@H](O)[C@H]1O
- D-Galactosyl-N-acetyl-D-galactosaminyl-(N-acetylneuraminyl)-D-galactosyl-D-glucosylceramide (MNXM1105923; keggC:C04911), C56H96N3O31*, charge 0, SMILES [*]C(=O)N[C@@H](CO[C@@H]1O[C@H](CO)[C@@H](O[C@@H]2O[C@H](CO)[C@H](O[C@@H]3O[C@H](CO)[C@H](O)[C@H](O[C@@H]4O[C@H](CO)[C@H](O)[C@H](O)[C@H]4O)[C@H]3NC(C)=O)[C@H](O[C@]3(C(=O)O)C[C@H](O)[C@@H](NC(C)=O)[C@H]([C@H](O)[C@H](O)CO)O3)[C@H]2O)[C@H](O)[C@H]1O)[C@H](O)/C=C/CCCCCCCCCCCCC
- H2O (WATER; mnx:WATER), H2O, charge 0, SMILES [H]O[H]
EC numbers: 3.2.1.23 (beta-galactosidase)

The same reaction in each source database:
- KEGG R04633 (D-galactosyl-N-acetyl-D-galactosaminyl-(N-acetylneuraminyl)-D- galactosyl-D-glucosylceramide galactohydrolase): D-Galactosyl-N-acetyl-D-galactosaminyl-(N-acetylneuraminyl)-D-galactosyl-D-glucosylceramide + H2O <=> N-Acetyl-D-galactosaminyl-(N-acetylneuraminyl)-D-galactosyl-D-glucosylceramide + D-Galactose
